MNXR117841: (-)-ent-copalol synthase

Reaction: diphosphate + (-)-ent-copalol = ent-copalyl diphosphate + H2O
Mass and charge balanced.
EC numbers: 3.1.7; 4.2.3.-

The same reaction in each source database:
- MetaCyc RXN-12995 ((-)-ent-copalol synthase): (-)-ent-copalyl diphosphate + H2O = (-)-ent-copalol + diphosphate
- Rhea 40019: ent-copalyl diphosphate + H2O = (-)-ent-copalol + diphosphate
- ModelSEED rxn23298 ((-)-ent-copalol synthase; RXN-12995.c): H2O + Copalyl diphosphate = PPi + H+ + (-)-ent-copalol
